Possible Homo sapiens genes, matched automatically to the figure's text: WNT5A, FZD7, WNT3A, FZD1

Caption: Toy example. Graphical representation of the pathway activating the Wnt receptor signaling pathway, planar cell polarity pathway. Component-type interactions are represented with solid arrows whilst activation-type interactions are illustrated with dashed lines
Paper: ELIMINATOR: essentiality analysis using multisystem networks and integer programming. Asier Antoranz, et al. BMC Bioinformatics. 2022;23:324. PMC9357337, F3
Pathway figure: ELIMINATOR: essentiality analysis using multisystem networks and integer programming
